# CAMK2B (calcium/calmodulin dependent protein kinase II beta)

Organism: Homo sapiens
Source: PhosphoSitePlus kinase-substrate dataset
Notation: residue and position, then seven residues on each side, with modifiable residues in lower case

Substrates (7):
- ITGB1 (integrin subunit beta 1): T789 IyksAVttVVNPkyE in Integrin_b_cyt (in vitro); T788 PIyksAVttVVNPky in Integrin_b_cyt (in vitro)
- PRKAA1 (protein kinase AMP-activated catalytic subunit alpha 1): T183 sDGEFLRtsCGsPNy in Pkinase (in vitro)
- RETREG1 (reticulophagy regulator 1): S151 AQLWRSLsESWEVIN in Reticulon (in vivo and in vitro)
- DLGAP1 (DLG associated protein 1): S393 RRFTRSNsVTTAVQA in GKAP (in vivo); S349 FKKNRCLsIGIQVDD in GKAP (in vivo)
- OCLN (occludin): S471 LDDyREEsEEyMAAA in Occludin_ELL (in vitro)
- CAMK2G (calcium/calmodulin dependent protein kinase II gamma): T287 sMMHRQEtVECLRKF (in vivo)
- STMN1 (stathmin 1): S16 kELEKrAsGQAFELI in Stathmin (in vitro)
